Caption: Simplified representation of the biosynthetic pathway of grape flavonoids, and relative expression levels of the selected genes (box on the right). The grids at the left show the gene expression profiles detected in NA, NT, and SM cultivars, as a result of the transcriptomic analysis. Results are mean values (± standard deviation) of three biological replicates. Negramaro has been set as a control sample (expression level = 1). Asterisks and crosses indicate significant pairwise differences between cultivars using Student's t-test (*,† and **, † † indicates p ≤ 0.05 and p ≤ 0.01, respectively). Abbreviations: PAL, Phenilalanine-ammonio-liase; TAL, Thirosin-ammonio-liase; C4H, Cinnamato-4-hydroxylase; 4CL, 4-cumarato-CoA-liase; CHS, Chalcone synthase; CHI, Chalcone isomerase; F3H, Flavanone-3-hydroxylase; F3'H, Flavanoid-3'-hydroxylase; F3'5'H, Flavanoid-3'5'-hydroxylase; DFR, Di-hydro-flavonol-4-reductase; ANS, Leucoanthocyanidin-dioxygenase; OMT, Anthocyanin-O-methyl-transferase; UFGT, UDP-glucose:flavonoid-3-O-glucosyl-transferase; 5GT, 5-glucosyl-transferase; ANAT, Acyl-transferase; MYBs, MYB transcription factors.
Paper: “Good Wine Makes Good Blood”: An Integrated Approach to Characterize Autochthonous Apulian Grapevines as Promising Candidates for Healthy Wines. Wilma Sabetta, et al. Int J Biol Sci. 2022;18(7):2851-2866. PMC9066116, F10
Pathway figure: “Good Wine Makes Good Blood”: An Integrated Approach to Characterize Autochthonous Apulian Grapevines as Promising Candidates for Healthy Wines
